# Neural progenitor-specific SWI/SNF ATP-dependent chromatin remodeling complex, ARID1B-SMARCA2 variant
Organism: Mus musculus
Complex Portal accession: CPX-1254
Also called: neural progenitor-specific BAF ATP-dependent chromatin remodeling complex; neural progenitor-specific SWI/SNF ATP-dependent chromatin remodelling complex; neural progenitor-specific Brahma complex; neural progenitor-specific SWI/SNF complex; neural progenitor-specific SWItch/Sucrose Non-Fermentable complex; neural progenitor-specific BAF complex; neural progenitor-specific BRG1-associated factors complex; neural progenitor-specific BRM-associated factors complex; neural progenitor-specific mSWI/SNF complex; npBAF complex

An ATP-dependent chromatin remodeling complex which is recruited to tissue- and lineage-specific promoters and enhancers of target genes and then alters chromatin structure. The precise process is undefined but the complex appears to reduce the superhelicity of the promoter region DNA around nucleosomes and may produce short DNA loops that are detached from the the nucleosomes, enabling access to the promoter region for a range of transcription factors and the pre-initiation complex (PIC). The complex also plays a role in double-strand break and nucleotide excision repair mechanisms and in the decatenation of newly replicated sister chromatids, a requirement for proper chromosome segregation during mitosis. Also targeted to chromatin by phosphatidylinositol-4,5-bisphosphate which promotes the complex binding to actin filaments. The complex additionally interacts with a range of nuclear receptors and the vitamin D receptor (Vdr, P48281) via Smarcd subunits. The neural progenitor-specific SWI/SNF complex is critical for self-renewal, maintenance and pluripotency of neural progenitor stem cells by selectively activating or repressing its target genes. In this variant of the complex transcriptional activation is probably driven by the presence of the Arid1b subunit. Removes Polycomb repressive complex 1 and 2 (PRC1 & PRC2) resulting in promoter activation via deubiquitination of H2AK119 and demethylation of H3K27. Activates, among others, transcription of oestrogen-responsive genes, glucocorticoid receptor-dependent genes and genes activating the Notch-signalling pathway. The neural progenitor-specific SWI/SNF complex is critical for self-renewal, maintenance and pluripotency of neural progenitor stem cells by selectively activating or repressing its target genes. In this variant of the complex transcriptional activation is probably driven by the presence of the ARID1B subunit. Removes Polycomb repressive complex 1 and 2 (PRC1 & PRC2) resulting in promoter activation via deubiquitination of H2AK119 and demethylation of H3K27. Activates, among others, transcription of oestrogen-responsive genes, glucocorticoid receptor-dependent genes and genes activating the Notch-signalling pathway. During neural development a switch from a progenitor to a post-mitotic chromatin remodeling mechanism occurs as neurons exit the cell cycle and become committed to their adult state. This process requires a switch of two subunits: Actl6a is replaced by Actl6b (Q99MR0) and PHF10 replaced by Dpf1 (Q9QX66) or Dpf3 (P58269) in neuron-specific SWI/SNF complexes. The SWI/SNF complexes have been reported as consisting of 8 to 14 subunits. Although similar in function to the embryonic stem cell-specific SWI/SNF complex the composition of the neural progenitor-specific SWI/SNF complexes is more similar to the standard SWI/SNF complexes. It is likely that the two ATPases, Smarca2/Brm (this complex) and Smarca4/Brg1 (CPX-1255) do not co-occur in the same complex. Smarcd1 (Baf60a) and Smarcd3 (Baf60c) also may not co-occur. It is not clear yet if Dpf2/Baf45d (Q61103) is a member of the neural progenitor-specific SWI/SNF complex. Mutations in several subunits affect tissue and developmental processes such as nervous system and cardiac development and maintenance of pluripotency resulting in tumorigenesis or the development of intellectual disorders.

Properties: MW approximately 2 MDa. May contain 2 instances of each subunit as calculated total MW for all subunits is approximately 1 MDa. While the complex is recruited to chromatin by lineage-specific transcription factors it also binds directly to the DNA via several of its subunits, such as Arid1b, Smarcb1 and Smarce1. Smarce1 also has DNA binding-bending activity.

Gene Ontology: regulation of G1/S transition of mitotic cell cycle (GO:2000045); positive regulation of double-strand break repair (GO:2000781); regulation of nucleotide-excision repair (GO:2000819); npBAF complex (GO:0071564); chromatin remodeling (GO:0006338); double-stranded DNA binding (GO:0003690); ATPase activity (GO:0016887); chromatin (GO:0000785); regulation of mitotic metaphase/anaphase transition (GO:0030071); ATP binding (GO:0005524); DNA binding, bending (GO:0008301); phosphatidylinositol-4,5-bisphosphate binding (GO:0005546); positive regulation of cell differentiation (GO:0045597); regulation of transcription from RNA polymerase II promoter (GO:0006357); regulation of G0 to G1 transition (GO:0070316); ATPase-dependent chromatin remodeler activity (GO:0140658)

Components:
1. Arid1b (UniProt E9Q6R4)
2. Smarce1 (SWI/SNF-related matrix-associated actin-dependent regulator of chromatin subfamily E member 1, UniProt O54941)
3. Actb (Actin, cytoplasmic 1, UniProt P60710)
4. Smarcc1 (SWI/SNF complex subunit SMARCC1, UniProt P97496)
5. Smarcd1 (SWI/SNF-related matrix-associated actin-dependent regulator of chromatin subfamily D member 1, UniProt Q61466)
6. Smarca2 (SWI/SNF-related matrix-associated actin-dependent regulator of chromatin subfamily A member 2, UniProt Q6DIC0)
7. Smarcd3 (SWI/SNF-related matrix-associated actin-dependent regulator of chromatin subfamily D member 3, UniProt Q6P9Z1)
8. Smarcc2 (SWI/SNF complex subunit SMARCC2, UniProt Q6PDG5)
9. Phf10 (PHD finger protein 10, UniProt Q9D8M7)
10. Smarcb1 (SWI/SNF-related matrix-associated actin-dependent regulator of chromatin subfamily B member 1, UniProt Q9Z0H3)
11. Actl6a (Actin-like protein 6A, UniProt Q9Z2N8)

EC: 3.6.4
Evidence: biological system reconstruction evidence based on inference from background scientific knowledge used in manual assertion (ECO:0005547)
References: PMID 11790558, PMID 18809673, PMID 23644491, PMID 11073988, PMID 9843504, PMID 28408647, PMID 10884406, PMID 9845365, PMID 12620226, PMID 28695822